Organism: Homo sapiens

Regulation collected from pathway and interaction resources:
1. IKBKB (Inhibitor of nuclear factor kappa-B kinase subunit beta) acts on [this gene product] [BioGRID, HPRD, PhosphoPoint; PMID 24561578, 10962033]
2. IKBKE (Inhibitor of nuclear factor kappa-B kinase subunit epsilon) activates [this gene product] [BioGRID, KEGG, SIGNOR, iPTMnet; PMID 23066157, 21822257]
3. MAP3K7 (Mitogen-activated protein kinase kinase kinase 7) acts on [this gene product] [HPRD, InnateDB, PhosphoPoint; PMID 12089335, 17277779]
4. CHUK (Inhibitor of nuclear factor kappa-B kinase subunit alpha) acts on [this gene product] [HPRD, PhosphoPoint; PMID 10962033]
5. Signalling regulators without a cited paper, each inhibits [this gene product]: ALX1, TBK1, TRAF4 [KEGG]
6. Signalling regulators without a cited paper, each activates [this gene product]: LBR [Wang]
7. Signalling regulators without a cited paper, each acts on [this gene product]: MAP3K1, MAP3K14 [PhosphoPoint]
8. AR (Androgen receptor) regulates transcription of [this gene product] [HTRIdb; PMID 20610535]
9. Phosphorylation at Ser328 by IKBKE [SIGNOR; PMID 21822257]
10. Binding partners, no direction known: CD40 [HPRD, InnateDB, SPIKE; PMID 12089335, 15485634, 16189514]; GATA4 [KEGG]; IKBKG [BioGRID, HPRD, SPIKE; PMID 10962024, 10962033, 16189514]; MDFI [HPRD, SPIKE; PMID 16189514, 16713569]; TRAF1 [HPRD, InnateDB; PMID 12089335]; TRAF2 [HPRD, InnateDB, SPIKE; PMID 16189514, 15485634, 16713569]; TRAF3 [HPRD, InnateDB; PMID 12089335, 15485634]

Intercellular roles and location: intracellular

Target: TRAF3IP2
Identifier: O43734
Protein name: E3 ubiquitin ligase TRAF3IP2